# Valemetostat tosilate (JAN)
KEGG drug D11662
Also called: Valemetostat tosylate; Ezharmia (TN)

## Properties
- Formula: C26H34ClN3O4. C7H8O3S
- Exact mass: 659.2432
- Mol weight: 660.22

## Efficacy
- Antineoplastic, histone methyltransferase inhibitor

## Targets
- EZH

## Pathways of the targets
- Lysine degradation (hsa00310)
- MicroRNAs in cancer (hsa05206)

## Classification
- Therapeutic category of drugs in Japan > 4  Agents affecting cellular function > 42  Antineoplastics > 429  Miscellaneous > 4291  Other Antitumors
- Target-based classification of drugs > Enzymes > Transferases (EC2) > Methyltransferases > EZH
- New drug approvals in Japan [br08318.html] > Drugs with new active ingredients
- New drug approvals in the USA, Europe and Japan [br08328.html] > Approval dates by FDA, EMA and PMDA

## Comment
- Therapeutic category: 4291
- Chemical structure group: DG03075
- Product (DG03075): D11662<JP>

## Cross-references
- CAS: 1809336-93-3
- PubChem: 405226529
